Casini2022 - genome scale metabolic model (iMTD22IC) of Methanothermobacter thermautotrophicus Delta H (BioModels MODEL2211290001): Disconnected
Organism: Methanothermobacter thermautotrophicus str. Delta H
1 reaction and 1 gene.

- 2-Phosphoglycolate + water ⇌ Glycolate, Glycolic acid, Hydroxyacetic acid + Phosphate in the cytosol. PGP: Phosphoglycolate phosphatase (EC 3.1.3.18), encoded by ISG35_05080.